CTP biosynthesis via de novo pathway in Porphyromonas gingivalis (strain ATCC BAA-308 / W83)

Class: Pyrimidine metabolism

Sub-pathway: UDP from UMP (UMPK route)
Step 1 of 1: Uridylate kinase, gene pyrH (PG_1902), UniProt Q7MTP5, EC 2.7.4.22
  UMP + ATP = UDP + ADP [RHEA:24400]
  Regulation: Inhibited by UTP.
  Location: Cytoplasm
  Function: Catalyzes the reversible phosphorylation of UMP to UDP.
  Evidence for the pathway: by sequence model

Sub-pathway: CTP from UDP
Step 2 of 2: CTP synthase, gene pyrG (PG_0525), UniProt Q7MWR7, EC 6.3.4.2
  UTP + L-glutamine + ATP + H2O = CTP + L-glutamate + ADP + phosphate + 2 H(+) [RHEA:26426]
  L-glutamine + H2O = L-glutamate + NH4(+) [RHEA:15889]
  UTP + NH4(+) + ATP = CTP + ADP + phosphate + 2 H(+) [RHEA:16597]
  Regulation: Allosterically activated by GTP, when glutamine is the substrate; GTP has no effect on the reaction when ammonia is the substrate. The allosteric effector GTP functions by stabilizing the protein conformation that binds the tetrahedral intermediate(s) formed during glutamine hydrolysis. Inhibited by the product CTP, via allosteric rather than competitive inhibition.
  Function: Catalyzes the ATP-dependent amination of UTP to CTP with either L-glutamine or ammonia as the source of nitrogen. Regulates intracellular CTP levels through interactions with the four ribonucleotide triphosphates.
  Evidence for the pathway: by sequence model
